Peptidoglycan recycling in Synechococcus sp. (strain JA-2-3B'a(2-13)) (Cyanobacteria bacterium Yellowstone B-Prime)

Class: Cell wall biogenesis

Member: Anhydro-N-acetylmuramic acid kinase, gene anmK (CYB_1990), UniProt Q2JK57, EC 2.7.1.170
  1,6-anhydro-N-acetyl-beta-muramate + ATP + H2O = N-acetyl-D-muramate 6-phosphate + ADP + H(+) [RHEA:24952]
  Evidence for the pathway: by sequence model
